MNXR131156: 4-hydroxyacetophenone monooxygenase

Reaction: acetophenone + O2 + NADPH = NADP(+) + 2-phenylacetate + H2O
Mass and charge balanced.
Compounds:
- acetophenone (MNXM1719; chebi:27632), C8H8O, charge 0, SMILES CC(=O)C1=CC=CC=C1
- O2 (MNXM735438; chebi:15379), O2, charge 0, SMILES O=O
- NADPH (MNXM738702; chebi:57783), C21H26N7O17P3, charge -4, SMILES NC(=O)C1=CN([C@@H]2O[C@H](COP(=O)([O-])OP(=O)([O-])OC[C@H]3O[C@@H](N4C=NC5=C4N=CN=C5N)[C@H](OP(=O)([O-])[O-])[C@@H]3O)[C@@H](O)[C@H]2O)C=CC1
- NADP(+) (MNXM5; chebi:58349), C21H25N7O17P3, charge -3, SMILES NC(=O)C1=CC=C[N+]([C@@H]2O[C@H](COP(=O)([O-])OP(=O)([O-])OC[C@H]3O[C@@H](N4C=NC5=C4N=CN=C5N)[C@H](OP(=O)([O-])[O-])[C@@H]3O)[C@@H](O)[C@H]2O)=C1
- 2-phenylacetate (MNXM737265; chebi:18401), C8H7O2, charge -1, SMILES O=C([O-])CC1=CC=CC=C1
- H2O (WATER; mnx:WATER), H2O, charge 0, SMILES [H]O[H]
EC numbers: 1.14.13.84 (4-hydroxyacetophenone monooxygenase)

The same reaction in each source database:
- SABIO-RK 12206: H+ + NADPH + O2 + Acetophenone = H2O + NADP+ + Phenylacetic acid
